Indole alkaloid biosynthesis in an unnamed organism
Subsystem of iRhto1108C (BioModels MODEL2408140001), a genome-scale metabolic model of an unnamed organism. It holds 1 reaction and 1 gene.
The model assigns no subsystems; reactions are grouped by the KEGG pathway of their KEGG reaction, so a group may be only a fragment of its pathway.

- H+ + L-tryptophan <=> CO2 + Tryptamine in the cytoplasm. L-tryptophan decarboxy-lyase, encoded by rt1736.